Pathway: chlorophyll biosynthesis (light-independent)
Organism: Chlamydomonas applanata (Chlamydomonas humicola)

Class: Porphyrin-containing compound metabolism

Member: Light-independent protochlorophyllide reductase subunit B, gene chlB, UniProt P37823, EC 1.3.7.7
  chlorophyllide a + oxidized 2[4Fe-4S]-[ferredoxin] + 2 ADP + 2 phosphate = protochlorophyllide a + reduced 2[4Fe-4S]-[ferredoxin] + 2 ATP + 2 H2O [RHEA:28202]
  Cofactors: [4Fe-4S] cluster
  Location: Plastid, chloroplast
